eseroline
Mus musculus, Comparative Toxicogenomics Database, MeSH C022594

Effects on cell and tissue processes:
- eseroline results in increased positive regulation of neuron death, in Neurons, Cell Line, Tumor (PMID 2251681)
